# S-acyl-4'-phosphopantetheine

SwissLipids class SLM:000782296.
Parent class: Fatty acyls and derivatives
Formula: C12H20N2O8PSR
SMILES: C(NC(CCNC(=O)[C@@H](C(COP([O-])(=O)[O-])(C)C)O)=O)CSC(=O)*
ChEBI: CHEBI:132023
Lipid structures in the class: 9